PTP4A1: pathway-derived functional interactions
Reactome functional interaction network. Organism: Homo sapiens.

PTP4A1 acts on [activation] CCNA2, CDKN1A, RAC1, RHOA, RHOC.
PTP4A1 is acted on by [activation] SRC.
PTP4A1 is acted on by [expression control] EGR1, RAD21.
PTP4A1 is functionally linked, without direction, to [same complex, shared input] ATF5, TUBA1B.